The Ethanolamine Facilitator (EAF) Family (TC 9.A.28)

Transporter Classification Database family. Class 9: Incompletely Characterized Transport Systems; subclass 9.A: Recognized transporters of unknown biochemical mechanism. 4 transport systems.

9.A.28.1.1  The ethanolamine facilitator EutH. The E. coli orthologue (P76552) is identical to the S. enterica protein.
Example: EutH of Salmonella enterica (P41796) [Bacteria]
Substrates: ethanolamine
Protein: eutH (P41796) - Probable ethanolamine permease EutH - Salmonella typhimurium (strain LT2 / SGSC1412 / ATCC 700720) - 11 TMS - Cell inner membrane / Multi-pass membrane protein
PMIDs: 7868611, 10464203, 11677609
Pfam: PF04346

9.A.28.1.2  Putative transporter
Example: Putative transporter of Clostridium ramosum [Firmicutes]
Protein: B0N7T4 - Ethanolamine utilization protein EutH - Clostridium ramosum DSM 1402 - 11 TMS

9.A.28.1.3  Putative transporter
Example: Putative transporter of Eubacterium cylindroides [Firmicutes]
Protein: D4JEY0 - Ethanolamine utilization protein - Eubacterium cylindroides T2-87 - 11 TMS

9.A.28.1.4  EutH homologue
Example: EutH homologue of Caldicellulosiruptor saccharolyticus [Firmicutes]
Substrates: ethanolamine
Protein: A4XHF2 - Ethanolamine utilization like protein - Caldicellulosiruptor saccharolyticus (strain ATCC 43494 / DSM 8903) - 11 TMS